Pathway figure: Redox and low-oxygen stress: signal integration and interplay
Paper: Redox and low-oxygen stress: signal integration and interplay. Rashmi Sasidharan, et al. Plant Physiol. 2021 May;186(1):66-78. PMC8154046, F1

Caption: ROS and NO signaling pathways during hypoxia. Hypoxia-induced production of ROS and NO occurs at several sites within the cell. Mitochondrial dysfunction during hypoxia generates ROS and can be pharmacologically mimicked by AA. The mitochondrial MnSOD mediates conversion to H2O2. Apoplastic ROS generation can be attributed to membrane-bound NADPH oxidases (RBOHD). RBOHD-mediated ROS production is modulated by HRU. HRU proteins exist as dimers in the cytosol and regulate ROS production via association with RBOHD in a protein complex including ROP-GTP. ROS production via RBOHD is tightly regulated via several PTMs. This includes: ROS-mediated PTM; NO-mediated S-nitrosylation; Phosphorylation by CDPKs. CDPKs are activated by hypoxia-mediated Ca2+ influxes. RBOHD can be synergistically activated via Ca2+ binding and CDPK-dependent phosphorylation. Cellular NO production during hypoxia can occur via reductive pathways. This includes cytosolic NRs, which generate NO from , and the Mt-NiR. Cellular NO levels are regulated primarily via removal by PGBs in a series of reactions known as the PGB–NO cycle. NO and ROS can affect hypoxia responses by influencing the stability of the oxygen labile group VII-ERF TFs. Under normoxic conditions, ERF-VIIs are either degraded via the N-degron pathway, or sequestered via association with Acyl-CoA-binding proteins. Hypoxia triggers ERFVII release and nuclear translocation to activate target gene (RBOHD, HRU, and PGB1) expression. NO and ROS could also influence hypoxia responses by regulating MPK activity. In Arabidopsis, MPK3/6 mediates hypoxia survival by an unknown mechanism. Their activation is triggered by mitochondrial stress signals, potentially either H2O2 or peroxynitrate (ONOO−) H2O2 could also regulate MPKs indirectly via Sucrose nonfermenting1 related Kinase (SnRK1) and a PTP. SnRK1 phosphorylates and activates MPK6, but SnRK1 activity is impaired by oxidative stress. PTP1 inhibits MPK3/6 but is itself inactivated by SnRK1 and also H2O2. The reaction of NO with GSH results in GSNO representing an important cellular storage form of NO. GSNO levels in turn are dependent on GSNOR activity. Figure created with BioRender.com.
